Organism: Homo sapiens

Regulation collected from pathway and interaction resources:
- TAF1 (Transcription initiation factor TFIID subunit 1) acts on [this gene product] [HINT, HPRD, PhosphoPoint, SPIKE, Wang; PMID 33795473, 33958484, 36201575, 38127763, 7667268, 14580349, 16713569]
- AR (Androgen receptor) regulates transcription of [this gene product] [HTRIdb; PMID 20610535]
- FOXP3 (Forkhead box protein P3) regulates transcription of [this gene product] [HTRIdb; PMID 20554955]
- Binding partners, no direction known: APP [HINT, InnateDB; PMID 21244100, 21832049]; GTF2E1 [HINT, HPRD, Wang; PMID 7667268, 7926747]; TAF10 [HINT, HPRD, Wang; PMID 23292512, 30442764, 33795473, 33958484, 36201575, 38127763, 9603525, 14580349]; TAF11 [HINT, HPRD, Wang; PMID 33795473, 33958484, 36201575, 38127763, 14580349]; TAF12 [BioGRID, HINT, HPRD, Wang; PMID 9133630, 33795473, 33958484, 33961781, 35271311, 36201575, 38127763, 14580349]; TAF2 [HINT, HPRD; PMID 27007846, 30442764, 33795473, 33958484, 36201575, 38127763, 14580349]; TAF4 [HINT, HPRD, Wang; PMID 23292512, 33795473, 33958484, 36201575, 38127763, 14580349]; TAF5 [HINT, HPRD, Wang; PMID 10523658, 17355863, 23292512, 30442764, 30510221, 33795473, 33958484, 36201575, 38127763, 14580349, 9045704]; [this gene product] [HINT, HPRD; PMID 27007846, 30442764, 33795473, 33958484, 36201575, 38127763, 7644498]; TAF8 [HINT, HPRD; PMID 17375202, 23292512, 27007846, 30442764, 33795473, 33958484, 33961781, 36201575, 38127763, 14580349]; TAF9 [DIP, HINT, HPRD, Lit-BM-17, SPIKE, Wang; PMID 23292512, 7597030, 15601843, 15899866, 30442764, 30510221, 33795473, 33958484, 36201575, 38127763, 9611234, 14580349, 7667268, 11564863, 12453419, 16713569]; TBP [HINT, Wang; PMID 19240132, 35271311, 9603525, 9674425]; TP53 [DIP, HINT; PMID 7809597, 20096117]

Intercellular roles and location: intracellular

Target: TAF6
Identifier: P49848
Protein name: Transcription initiation factor TFIID subunit 6